Relations of Homo sapiens cotinine N-oxide in HumanCyc, through Pathway Commons
Pathway Commons derived these pairs by rule from the database's reactions. Any PMIDs belong to those reactions, and may not test the pair.

cotinine N-oxide is produced from (-)-cotinine [PMID 3443673, 8301571, 12376133].